Category: Ion transport
Organism: Homo sapiens
Source: UniProt keyword, keyword

Members (622):
1. ABCB8, ANO1, ANO2, ANO6, ASIC1, ASIC2, ASIC3, ASIC4, ASIC5, ATOX1, ATP12A, ATP1A1, ATP1A2, ATP1A3, ATP1A4, ATP1B1, ATP1B2, ATP1B3, ATP2A1, ATP2A2, ATP2A3, ATP2B1, ATP2B2, ATP2B3, ATP2B4, ATP2C1, ATP2C2, ATP4A, ATP4B, ATP5F1A, ATP5F1B, ATP5F1C, ATP5F1D, ATP5F1E, ATP5F1EP2, ATP5MC1, ATP5MC2, ATP5MC3, ATP5ME, ATP5MF, ATP5MG, ATP5MGL, ATP5PB, ATP5PD, ATP5PF, ATP5PO, ATP6AP1, ATP6V0A1, ATP6V0A2, ATP6V0A4
2. ATP6V0B, ATP6V0C, ATP6V0D1, ATP6V0D2, ATP6V0E1, ATP6V0E2, ATP6V1A, ATP6V1B1, ATP6V1B2, ATP6V1C1, ATP6V1C2, ATP6V1D, ATP6V1E1, ATP6V1E2, ATP6V1F, ATP6V1G1, ATP6V1G2, ATP6V1G3, ATP6V1H, ATP7A, ATP7B, BEST1, BEST2, BEST3, BEST4, BSPRY, CACHD1, CACNA1A, CACNA1B, CACNA1C, CACNA1D, CACNA1E, CACNA1F, CACNA1G, CACNA1H, CACNA1I, CACNA1S, CACNA2D1, CACNA2D2, CACNA2D3, CACNA2D4, CACNB1, CACNB2, CACNB3, CACNB4, CACNG1, CACNG2, CACNG3, CACNG4, CACNG6
3. CACNG7, CACNG8, CALHM1, CALHM2, CALHM3, CALHM4, CALHM5, CALHM6, CATSPER1, CATSPER2, CATSPER3, CATSPER4, CBLIF, CCDC51, CFTR, CHRNA1, CHRNA10, CHRNA2, CHRNA3, CHRNA4, CHRNA5, CHRNA6, CHRNA7, CHRNA9, CHRNB1, CHRNB2, CHRNB3, CHRNB4, CHRND, CHRNE, CHRNG, CLCA1, CLCA2, CLCC1, CLCN1, CLCN2, CLCN3, CLCN4, CLCN5, CLCN6, CLCN7, CLCNKA, CLCNKB, CLDN10, CLDN15, CLDN16, CLDN17, CLDN4, CLIC1, CLIC2
4. CLIC3, CLIC4, CLIC5, CLIC6, CNGA1, CNGA2, CNGA3, CNGA4, CNGB1, CNGB3, CNNM1, CNNM2, CNNM3, CNNM4, COMMD3, COMMD9, CRACR2A, CYBB, DMAC2L, EFHB, FXN, FXYD1, FXYD2, FXYD3, FXYD4, FXYD5, FXYD6, FXYD6P3, FXYD7, GABRA1, GABRA2, GABRA3, GABRA4, GABRA5, GABRA6, GABRB1, GABRB2, GABRB3, GABRD, GABRE, GABRG1, GABRG2, GABRG3, GABRP, GABRQ, GABRR1, GABRR2, GABRR3, GLRA1, GLRA2
5. GLRA3, GLRB, GPR89A, GPR89B, GRIA1, GRIA2, GRIA3, GRIA4, GRID1, GRID2, GRIK1, GRIK2, GRIK3, GRIK4, GRIK5, GRIN1, GRIN2A, GRIN2B, GRIN2C, GRIN2D, GRIN3A, GRIN3B, HCN1, HCN2, HCN3, HCN4, HEPH, HEPHL1, HFE, HTR3A, HTR3B, HTR3C, HTR3D, HTR3E, HVCN1, ITPR1, ITPR2, ITPR3, KCNA1, KCNA10, KCNA2, KCNA3, KCNA4, KCNA5, KCNA6, KCNA7, KCNAB1, KCNAB2, KCNAB3, KCNB1
6. KCNB2, KCNC1, KCNC2, KCNC3, KCNC4, KCND1, KCND2, KCND3, KCNE1, KCNE2, KCNE3, KCNE4, KCNF1, KCNG1, KCNG2, KCNG3, KCNG4, KCNH1, KCNH2, KCNH3, KCNH4, KCNH5, KCNH6, KCNH7, KCNH8, KCNIP1, KCNIP2, KCNIP3, KCNIP4, KCNJ1, KCNJ10, KCNJ11, KCNJ12, KCNJ13, KCNJ14, KCNJ15, KCNJ16, KCNJ18, KCNJ2, KCNJ3, KCNJ4, KCNJ5, KCNJ6, KCNJ8, KCNJ9, KCNK1, KCNK10, KCNK12, KCNK13, KCNK15
7. KCNK16, KCNK17, KCNK18, KCNK2, KCNK3, KCNK4, KCNK5, KCNK6, KCNK7, KCNK9, KCNMA1, KCNMB1, KCNMB2, KCNMB3, KCNMB4, KCNN1, KCNN2, KCNN3, KCNN4, KCNQ1, KCNQ2, KCNQ3, KCNQ4, KCNQ5, KCNS1, KCNS2, KCNS3, KCNT1, KCNT2, KCNU1, KCNV1, KCNV2, LASP1, LCN2, LETM1, LHFPL5, LRRC26, LRRC38, LRRC52, LRRC55, LRRC8A, LRRC8B, LRRC8C, LRRC8D, LRRC8E, LTF, MCOLN1, MCOLN2, MCOLN3, MCU
8. MCUB, MCUR1, MELTF, MFSD4B, MFSD5, MFSD8, MICU1, MRS2, MT-ATP6, MT-ATP8, NALCN, NIPA1, NIPA2, NIPAL1, NIPAL4, NOX5, ORAI1, ORAI2, ORAI3, OTOP1, OTOP2, OTOP3, P2RX1, P2RX2, P2RX3, P2RX4, P2RX5, P2RX6, P2RX7, PACC1, PANX1, PANX2, PANX3, PIEZO1, PIEZO2, PKD1L1, PKD1L2, PKD1L3, PKD2, PKD2L1, PKD2L2, RACGAP1, RNASEK, RYR1, RYR2, RYR3, SARAF, SCARA5, SCN10A, SCN11A
9. SCN1A, SCN1B, SCN2A, SCN2B, SCN3A, SCN3B, SCN4A, SCN4B, SCN5A, SCN8A, SCN9A, SCNN1A, SCNN1B, SCNN1D, SCNN1G, SELENOK, SLC10A1, SLC10A2, SLC10A4, SLC10A5, SLC10A6, SLC10A7, SLC11A1, SLC11A2, SLC12A1, SLC12A2, SLC12A3, SLC12A4, SLC12A5, SLC12A6, SLC12A7, SLC12A8, SLC13A1, SLC13A2, SLC13A3, SLC13A4, SLC13A5, SLC17A1, SLC17A2, SLC17A3, SLC17A4, SLC17A6, SLC17A7, SLC17A8, SLC20A2, SLC22A1, SLC22A11, SLC22A12, SLC22A15, SLC22A16
10. SLC22A17, SLC22A2, SLC22A20P, SLC22A23, SLC22A24, SLC22A3, SLC22A31, SLC22A4, SLC22A5, SLC22A7, SLC22A8, SLC23A1, SLC23A2, SLC24A1, SLC24A2, SLC24A3, SLC24A4, SLC24A5, SLC25A28, SLC25A37, SLC26A1, SLC26A11, SLC26A6, SLC26A7, SLC26A8, SLC30A1, SLC30A10, SLC30A2, SLC30A3, SLC30A4, SLC30A5, SLC30A6, SLC30A7, SLC30A8, SLC30A9, SLC31A1, SLC31A2, SLC34A1, SLC34A2, SLC34A3, SLC38A1, SLC38A11, SLC38A2, SLC38A3, SLC38A4, SLC38A7, SLC39A1, SLC39A10, SLC39A11, SLC39A12
11. SLC39A13, SLC39A14, SLC39A2, SLC39A3, SLC39A4, SLC39A5, SLC39A6, SLC39A7, SLC39A8, SLC39A9, SLC40A1, SLC41A1, SLC41A2, SLC41A3, SLC4A1, SLC4A10, SLC4A11, SLC4A2, SLC4A3, SLC4A4, SLC4A5, SLC4A7, SLC4A8, SLC4A9, SLC5A1, SLC5A10, SLC5A11, SLC5A12, SLC5A2, SLC5A3, SLC5A4, SLC5A5, SLC5A6, SLC5A7, SLC5A8, SLC5A9, SLC6A15, SLC6A17, SLC6A8, SLC8A1, SLC8A2, SLC8A3, SLC8B1, SLC9A1, SLC9A2, SLC9A3, SLC9A4, SLC9A5, SLC9A6, SLC9A7
12. SLC9A8, SLC9A9, SLC9B1, SLC9B2, SLC9C1, SLC9C2, SLCO1A2, SLCO1B1, SLCO1B3, SLCO1C1, SLCO2B1, SLCO3A1, SLCO4A1, SLCO4C1, SMDT1, STEAP2, STEAP3, STEAP4, STIM1, STIM2, STING1, TCIRG1, TCN1, TCN2, TF, TMC1, TMC2, TMC4, TMCO1, TMCO3, TMEM109, TMEM175, TMEM37, TMEM38A, TMEM38B, TMEM63A, TMEM63B, TMEM63C, TMEM94, TOMM40, TOMM40L, TPCN1, TPCN2, TRPA1, TRPC1, TRPC3, TRPC4, TRPC5, TRPC6, TRPC7
13. TRPM1, TRPM2, TRPM3, TRPM4, TRPM5, TRPM6, TRPM7, TRPM8, TRPV1, TRPV2, TRPV3, TRPV4, TRPV5, TRPV6, TTYH1, TTYH2, TTYH3, UCP1, VDAC1, VDAC2, VDAC3, ZACN